Text mining of the figure suggests these Homo sapiens genes: GAST, CCKBR, PTPN6, PTPN11, GNAQ, CISH, RAF1, MAP2K1, MAP2, PTPN1, MTOR, CDKN1A, JUN, IL6, FOS, BCL2L1, CD4, PSMB9, PSMB8, PSMB5, PSMB6, IFNG, PDIA3, TAPBP, CIITA

Caption: Genes related to the IL-6/JAK/STAT signaling pathway signaling pathway (A) and human leukocyte antigen (HLA) mediated T cell activation pathway (B) were analyzed using the IPA database
Paper: Advanced whole transcriptome sequencing and artificial intelligence/machine learning (AI/ML) in imiquimod-induced psoriasis-like inflammation of human keratinocytes. Lii-Tzu Wu, et al. Biomedicine (Taipei). 2024;14(4). PMC11703395, F5
Pathway figure: Advanced whole transcriptome sequencing and artificial intelligence/machine learning (AI/ML) in imiquimod-induced psoriasis-like inflammation of human keratinocytes
